Gnb5: innate immunity interactions
Curated in InnateDB. Organism: Mus musculus.

- Egr2 interacts with Gnb5 (physical association; Gnb5 dna). chromatin immunoprecipitation assay, CD4-positive helper T cell, lymphoid tissue, PMID 23548837